# atp23

Organism: Schizosaccharomyces pombe
Source: Gene Ontology annotations (PomBase)

Targets (1):
- atp6 (SPMIT.07), ATP synthase F0 subunit 6: target of metalloendopeptidase activity, orthology, during or as part of mitochondrial protein processing, PMID 17135288

Regulator gene: SPCC320.12, peptidase Atp23
